# meta-Substituted 3-methoxy-1,2-benzoquinone
KEGG compound C23056

Properties:
* Formula: C7H5O3R

Reactions:
* para-Substituted 2-methoxyphenol + Oxygen <=> meta-Substituted 3-methoxy-1,2-benzoquinone + H2O (R13519, EC 1.14.18.13)
* 2 para-Substituted 2,6-dimethoxyphenol + Oxygen <=> 2 meta-Substituted 3-methoxy-1,2-benzoquinone + 2 Methanol (R13521, EC 1.14.18.13)
* 2 meta-Substituted 3-methoxybenzene-1,2-diol + Oxygen <=> 2 meta-Substituted 3-methoxy-1,2-benzoquinone + 2 H2O (R13522, EC 1.14.18.13)

Comment:
* Generic compound in reaction hierarchy

Cross-references:
* PubChem: 513131707
